EC 2.1.1.213: tRNA (guanine10-N2)-dimethyltransferase (BRENDA)
Reaction: 2 S-adenosyl-L-methionine + guanine10 in tRNA = 2 S-adenosyl-L-homocysteine + N2-dimethylguanine10 in tRNA
Class: Transferases > Transferring one-carbon groups > Methyltransferases
Synonyms: N(2),N(2)-dimethylguanosine tRNA methyltransferase, PAB1283, PabTrm-G10, PabTrm-m2 2G10 enzyme, Trm-G10, tRNA:m2(2)G10 methyltransferase
MetaCyc pathways: tRNA methylation (yeast)

Protein in Pyrococcus abyssi: trmG10 (Q9UY84) (strain GE5) [Armengaud 2004]; studied in [Urbonavicius 2006, Gabant 2006]
Reaction and mechanism in Pyrococcus abyssi: S-adenosyl-L-methionine + guanine10 in tRNA = S-adenosyl-L-homocysteine + N2-methylguanine10 in tRNA ((1a)) [Armengaud 2004]; S-adenosyl-L-methionine + N2-methylguanine10 in tRNA = S-adenosyl-L-homocysteine + N2-dimethylguanine10 in tRNA ((1b)) [Armengaud 2004]
Natural substrates and products in Pyrococcus abyssi: 2 S-adenosyl-L-methionine + guanine10 in tRNA -> 2 S-adenosyl-L-homocysteine + N2-dimethylguanine10 in tRNA (depending on the experimental conditions used, as well as the tRNA substrate tested, the enzymatic reaction leads to the formation of either N2-methyl or N2-dimethylguanosine. N2-Dimethylguanine10 accumulates during incubation at 50°C, whereas the formation of N2-methylguanine10 appears to be a transient intermediate. At 30°C, N2-dimethylguanine10 is efficiently formed, whereas the formation of N2-methylguanine10 is considerably slowed compared with that at higher temperatures) [Armengaud 2004]; S-adenosyl-L-methionine + guanine10 in tRNA -> S-adenosyl-L-homocysteine + N2-methylguanine10 in tRNA (depending on the experimental conditions used, as well as the tRNA substrate tested, the enzymatic reaction leads to the formation of either N2-methyl or N2-dimethylguanosine. N2-Dimethylguanine10 accumulates during incubation at 50°C, whereas the formation of N2-methylguanine10 appears to be a transient intermediate. At 30°C, N2-dimethylguanine10 is efficiently formed, whereas the formation of N2-methylguanine10 is considerably slowed compared with that at higher temperatures) [Armengaud 2004]
Substrates and products in Pyrococcus abyssi: 2 S-adenosyl-L-methionine + guanine10 in tRNA -> 2 S-adenosyl-L-homocysteine + N2-dimethylguanine10 in tRNA (identity elements required for the efficient formation of N2-dimethylguanine10: uracil25 and a V-loop of four nucleotides are major determinants for the formation of N2-dimethylguanine10, whereas the identity of the 13-22 base-pair clearly influences the rate of N2-dimethylguanine10 formation. The integrity of the T-arm prolonged with the amino acid acceptor stem is an important structural element for the dimethylation step catalysed by PabTrm-m2 2G10 enzyme) [Urbonavicius 2006]; S-adenosyl-L-methionine + guanine10 in tRNA -> S-adenosyl-L-homocysteine + N2-methylguanine10 in tRNA [Urbonavicius 2006]; model for a potential binding mode for the THUMP domain, which may be common to various RNA modification enzymes that specifically modify nucleotides in the 3D-core of the tRNA molecule [Gabant 2006]
Metals and ions in Pyrococcus abyssi: Mg2+ (yield of G10 dimethylation in transcript of tRNAAsp greatly depends on the presence of Mg2+, with an optimal concentration around 5 mM. In contrast, formation of N2-monomethylguanine10 is not strictly dependent on the presence of Mg2+) [Urbonavicius 2006]
Subunits in Pyrococcus abyssi: monomer (1 * 39000, SDS-PAGE) [Armengaud 2004]
Molecular weight in Pyrococcus abyssi: 39000 Da (1 * 39000, SDS-PAGE) [Armengaud 2004]
pH optimum in Pyrococcus abyssi: 7.2 (assay at) [Armengaud 2004]
Temperature optimum in Pyrococcus abyssi: 50 °C (assay at) [Armengaud 2004]
Thermal stability in Pyrococcus abyssi: 86 °C (noticeable unfolding of the protein (more than 5%) is detected above 86°C) [Armengaud 2004]; 102 °C (midpoint melting temperature) [Armengaud 2004]
Cloning in Pyrococcus abyssi: overexpression in Escherichia coli [Armengaud 2004]; construction of a N-terminal 6His-tagged THUMPalpha overexpressing plasmid, expression in Escherichia coli. THUMP i.e. (THioUridine synthases, RNA Methyltransferases and Pseudo-uridine synthases)-containing N-terminal domain [Gabant 2006]
Purification in Pyrococcus abyssi: purification of recombinant THUMPalpha module [Gabant 2006]
Names used in Pyrococcus abyssi: N(2),N(2)-dimethylguanosine tRNA methyltransferase [Armengaud 2004]; PAB1283 [Armengaud 2004, Gabant 2006]; PabTrm-G10 [Armengaud 2004]; Trm-G10 [Armengaud 2004]; PabTrm-m2 2G10 enzyme [Urbonavicius 2006]; tRNA:m2(2)G10 methyltransferase [Gabant 2006]

References:
[Armengaud 2004] Armengaud, J.; Urbonavicius, J.; Fernandez, B.; Chaussinand, G.; Bujnicki, J.M.; Grosjean, H. N2-Methylation of guanosine at position 10 in tRNA is catalyzed by a THUMP domain-containing, S-adenosylmethionine-dependent methyltransferase, conserved in archaea and eukaryota (2004), J. Biol. Chem., 279, 37142-37152.
[Urbonavicius 2006] Urbonavicius, J.; Armengaud, J.; Grosjean, H. Identity elements required for enzymatic formation of N2,N2-dimethylguanosine from N2-monomethylated derivative and its possible role in avoiding alternative conformations in archaeal tRNA (2006), J. Mol. Biol., 357, 387-399.
[Gabant 2006] Gabant, G.; Auxilien, S.; Tuszynska, I.; Locard, M.; Gajda, M.J.; Chaussinand, G.; Fernandez, B.; Dedieu, A.; Grosjean, H.; Golinelli-Pimpaneau, B.; Bujnicki, J.M.; Armengaud, J. THUMP from archaeal tRNA:m22G10 methyltransferase, a genuine autonomously folding domain (2006), Nucleic Acids Res., 34, 2483-2494.